Pathway: dimethylallyl diphosphate biosynthesis
Organism: Treponema denticola (strain ATCC 35405 / DSM 14222 / CIP 103919 / JCM 8153 / KCTC 15104)

Class: Isoprenoid biosynthesis

Sub-pathway: dimethylallyl diphosphate from (2E)-4-hydroxy-3-methylbutenyl diphosphate
Step 1 of 1: 4-hydroxy-3-methylbut-2-enyl diphosphate reductase, gene ispH (TDE_1096), UniProt Q73NQ6, EC 1.17.7.4
  isopentenyl diphosphate + 2 oxidized [2Fe-2S]-[ferredoxin] + H2O = (2E)-4-hydroxy-3-methylbut-2-enyl diphosphate + 2 reduced [2Fe-2S]-[ferredoxin] + 2 H(+) [RHEA:24488]
  dimethylallyl diphosphate + 2 oxidized [2Fe-2S]-[ferredoxin] + H2O = (2E)-4-hydroxy-3-methylbut-2-enyl diphosphate + 2 reduced [2Fe-2S]-[ferredoxin] + 2 H(+) [RHEA:24825]
  Cofactors: [4Fe-4S] cluster
  Evidence for the pathway: by sequence model
